References for The Symbiont-specific ERAD-like Machinery (SELMA) Family (TC 3.A.25)

Bolte, K., N. Gruenheit, G. Felsner, M.S. Sommer, U.G. Maier, and F. Hempel. (2011). Making new out of old: recycling and modification of an ancient protein translocation system during eukaryotic evolution. Mechanistic comparison and phylogenetic analysis of ERAD, SELMA and the peroxisomal importomer. Bioessays 33: 368-376.
Hempel, F., L. Bullmann, J. Lau, S. Zauner, and U.G. Maier. (2009). ERAD-derived preprotein transport across the second outermost plastid membrane of diatoms. Mol Biol Evol 26: 1781-1790.
Spork, S., J.A. Hiss, K. Mandel, M. Sommer, T.W. Kooij, T. Chu, G. Schneider, U.G. Maier, and J.M. Przyborski. (2009). An unusual ERAD-like complex is targeted to the apicoplast of Plasmodium falciparum. Eukaryot. Cell. 8: 1134-1145.